A biochemical reaction

Equation:
UDP-glucose + Quercetin <=> UDP + Isoquercitrin

Compounds:
- UDP (C00015, C9H14N2O12P2)
- UDP-glucose (C00029, C15H24N2O17P2)
- Quercetin (C00389, C15H10O7)
- Isoquercitrin (C05623, C21H20O12)

Substrate-product pairs:
- UDP / UDP-glucose (RC00005)
- Quercetin / Isoquercitrin (RC00171)

Pathways:
- Flavone and flavonol biosynthesis (map00944)
- Metabolic pathways (map01100)
- Biosynthesis of secondary metabolites (map01110)

The reaction described above: UDPglucose:flavonol 3-O-D-glucosyltransferase
KEGG reaction R02158

Enzymes:
- flavonol 3-O-glucosyltransferase (EC 2.4.1.91)

Orthologs:
- flavonol 3-O-glucosyltransferase (K10757): Arabidopsis UGT78D2

Comment:
- flavonol 3-O-glucosyltransferase

Cross-references:
- RHEA: 61183
